nek2 and stk3 involved in motile cilium formation in Xenopus tropicalis.
GO-CAM causal activity model. Organism: Xenopus tropicalis.
Gene products: nek2l, stk3

Activities:
1. activity of nek2l [PMID 26493400]
   is causally upstream of or within motile cilium assembly [PMID 26493400]
2. activity of stk3 [PMID 26493400]
   is causally upstream of or within motile cilium assembly [PMID 26493400]
Other statements:
- molecular_function
- motile cilium assembly
- nek2l